Pathway figure: EMT transition pathway
Paper: Overcoming the Challenges of Phytochemicals in Triple Negative Breast Cancer Therapy: The Path Forward. Mohammed Alaouna, et al. Plants (Basel). 2023 Jun;12(12). PMC10301029, F3
Candidate Homo sapiens genes, from OCR of the figure and alias matching: TNF, SHE, ILK, SMAD2, SMAD3, SRC, GRB2, CTNNB1, STAT3, LEF1, ZEB2, ZEB1, HDAC3, HDAC2, HDAC1, DNMT1

Caption: The EMT transition pathway. The initiation of endothelial to mesenchymal transition is required for the spread and invasion of cancer as well as angiogenesis, which is required for the growth of tumors. The EMT pathway can be activated by multiple receptor tyrosine kinases as well as through Wnt, integrin, and inflammation signals. The end result is the activation of what is known as EMT transcription factors (TFs), which lead to the transcription and expression of a multitude of genes that are involved in the EMT process
